Compound: Biotin sulfoxide
KEGG compound C20386

Properties:
* Formula: C10H16N2O4S
* Exact mass: 260.0831
* Mol weight: 260.31

Reactions:
* Biotin sulfoxide + NADPH + H+ <=> Biotin + NADP+ + H2O (R10127, EC 1.-.-.-)

Pathways:
* Biotin metabolism (map00780)
* Metabolic pathways (map01100)

Cross-references:
* PubChem: 163312124
* PDB-CCD: BSO[PDBj]
